MNXR192042: Trehalose-6-phosphate hydrolase

Reaction: D-glucose (MNXM1364061) + D-glucose 6-phosphate (MNXM1364111) = alpha,alpha-trehalose 6-phosphate (MNXM448) + H2O (WATER)
Mass and charge balanced.
Compounds:
- D-glucose (MNXM1364061; chebi:4167), C6H12O6, charge 0, SMILES OC[C@H]1OC(O)[C@H](O)[C@@H](O)[C@@H]1O
- D-glucose 6-phosphate (MNXM1364111; chebi:61548), C6H11O9P, charge -2, SMILES O=P([O-])([O-])OC[C@H]1OC(O)[C@H](O)[C@@H](O)[C@@H]1O
- alpha,alpha-trehalose 6-phosphate (MNXM448; chebi:58429), C12H21O14P, charge -2, SMILES O=P([O-])([O-])OC[C@H]1O[C@H](O[C@H]2O[C@H](CO)[C@@H](O)[C@H](O)[C@H]2O)[C@H](O)[C@@H](O)[C@@H]1O
- H2O (WATER; mnx:WATER), H2O, charge 0, SMILES [H]O[H]
EC numbers: 3.2.1.122 (maltose-6'-phosphate glucosidase); 3.2.1.93 (alpha,alpha-phosphotrehalase)

The same reaction in each source database:
- BiGG TRE6PH (Trehalose-6-phosphate hydrolase): D-Glucose 6-phosphate + D-Glucose = H2O H2O + Alpha,alpha'-Trehalose 6-phosphate
- KEGG R00837 (alpha,alpha-trehalose-6-phosphate phosphoglucohydrolase): H2O + alpha,alpha'-Trehalose 6-phosphate <=> D-Glucose + D-Glucose 6-phosphate
- KEGG R06113: H2O + Trehalose 6-phosphate <=> D-Glucose + D-Glucose 6-phosphate
- MetaCyc TRE6PHYDRO-RXN: alpha,alpha-trehalose 6-phosphate + H2O => D-glucopyranose 6-phosphate + D-glucopyranose
- Rhea 23008: alpha,alpha-trehalose 6-phosphate + H2O = D-glucose 6-phosphate + D-glucose
- SABIO-RK 1178: H2O + Trehalose 6-phosphate = D-Glucose 6-phosphate + D-Glucose
- SABIO-RK 9171: H2O + Trehalose 6-phosphate = Glucose 6-phosphate + D-Glucose
- ModelSEED rxn00606 (alpha,alpha-Trehalose-6-phosphate phosphoglucohydrolase; R00837; trehalose-6-phosphate hydrolase): H2O + Trehalose 6-phosphate = D-Glucose + D-glucose-6-phosphate
- VMH TRE6PH: Water + alpha,alpha-Trehalose 6-phosphate => D-glucose + D-Glucose 6-phosphate
